CeRNA in cancer progression: a new pattern of gene expression regulation sponging miR-34a
Roles of MicroRNA-34a in Epithelial to Mesenchymal Transition, Competing Endogenous RNA Sponging and Its Therapeutic Potential. Dongsong Nie, et al. Int J Mol Sci. 2019 Feb;20(4):861. PMC6413055, F3

CeRNA in cancer progression: a new pattern of gene expression regulation sponging miR-34a. The lncRNAs, including lnc015192, SNHG7, and lnc-OC1; circ RNAs including circGFRA1 and circNFIX; and coding RNA including PDL1 and LDHA, can function as ceRNAs through MREs to regulate target gene expression by sponging miR-34a, for EMT in cancer progression and metastasis. Note: solid arrow indicates the major pathways, whereas dashed arrow indicates another regulatory pathway.

Automatic matches of the figure's words to Homo sapiens gene names (unchecked): SNHG7, LNCOC1, ITK, SLC22A3, LDHA, CD274, MIR34A
